Organism: Aliivibrio fischeri (strain MJ11) (Vibrio fischeri)

Sub-pathway: CTP from UDP
Step 2 of 2: CTP synthase, gene pyrG (VFMJ11_2182), UniProt B5FAG0, EC 6.3.4.2
  UTP + L-glutamine + ATP + H2O = CTP + L-glutamate + ADP + phosphate + 2 H(+) [RHEA:26426]
  L-glutamine + H2O = L-glutamate + NH4(+) [RHEA:15889]
  UTP + NH4(+) + ATP = CTP + ADP + phosphate + 2 H(+) [RHEA:16597]
  Regulation: Allosterically activated by GTP, when glutamine is the substrate; GTP has no effect on the reaction when ammonia is the substrate. The allosteric effector GTP functions by stabilizing the protein conformation that binds the tetrahedral intermediate(s) formed during glutamine hydrolysis. Inhibited by the product CTP, via allosteric rather than competitive inhibition.
  Evidence for the pathway: by sequence model

Pathway: CTP biosynthesis via de novo pathway (pyrimidine metabolism) in Aliivibrio fischeri (strain MJ11) (Vibrio fischeri).
